EC 3.2.1.76: L-iduronidase (BRENDA) (part 1 of 4)
Reaction: O-(alpha-L-iduronic acid)-(1-4)-D-O-(alpha glucosamine 6-sulfate)-(1-4)-L-O-(alpha-L-iduronic acid)-D-O-2,5-anhydro-mannitol 6-sulfate + H2O = D-O-(alpha glucosamine 6-sulfate)-(1-4)-L-O-(alpha-L-iduronic acid)-D-O-2,5-anhydro-mannitol 6-sulfate + alpha-L-iduronic acid
Class: Hydrolases > Glycosylases > Glycosidases, i.e. enzymes that hydrolyse O- and S-glycosyl compounds
Synonyms: More, alpha-L-iduronidase, IDUA, IDU, Aldurazyme, laronidase, iduronidase, alpha-L-iduronidase A, alpha-iduronidase, hIDUA, glycosaminoglycan alpha-L-iduronohydrolase, alpha-IDUA, rIDUA_RLT
KEGG pathways: Glycosaminoglycan degradation

Protein:
- Homo sapiens, Rattus norvegicus, Sus scrofa, Bos taurus, Canis sp., Mus musculus, Felis catus [Matalon 1971, Weissmann 1972, Hall 1993, Shapiro 1976, Rome 1978, Clements 1989, Ohshita 1989, di Bello 1984, Myerowitz R.; Neufeld 1981, Clements 1985a, Clements 1985b, Schuchmann 1984a, Schuchmann 1984b, Rome 1982, Kosaka 1980, Freeman 1992, Stoltzfus 1992, Unger 1994, Brooks 1992, Kakkis 1994, Stewart 1997, Clarke 1994, Sakuda 1990, Ruth 2000, Mandelli 2002a]
- further papers [Nieman 2003, Hein 2003, Mandelli 2002b, Brooks 2001, Kloska 2005, Prince 2004, Belichenko 2005, Pabba 2006, Di Domenico 2006, Wang 2008, Chen 2006, Chung 2007, Wraith 2007, Downing 2006, Tsukimura 2008, Pastores 2008, Sugawara 2008, Wynn 2009, Giugliani 2009, Clarke 2009, Boado 2009, Tylki-Szymanska 2010a, Valayannopoulos 2010, Tylki-Szymanska 2010b, Fu 2009]
- further papers [Sun 2011, Vite 2011, Lu 2012, Baldo 2012, Jung 2013, Oussoren 2013, Maita 2013]
- gene IDUA; Homo sapiens, Mus musculus, Mus musculus C57BL/6 [Laradi 2005, Hein 2004, Kasper 2010, Galpin 2010, Ou 2014]
- IDUA (P35475); Homo sapiens [Yogalingam 2004, Rempel 2005, Maita 2012, Cheng 2018, Artola 2018, Breier 2017, Cardon 2019, Liu 2023, Doherty 2023]
- IDUA (P35475) (precursor); Homo sapiens [Kermode 2007]

Reaction and mechanism:
- O-(alpha-L-iduronic acid)-(1-4)-D-O-(alpha glucosamine 6-sulfate)-(1-4)-L-O-(alpha-L-iduronic acid)-D-O-2,5-anhydro-mannitol 6-sulfate + H2O = D-O-(alpha glucosamine 6-sulfate)-(1-4)-L-O-(alpha-L-iduronic acid)-D-O-2,5-anhydro-mannitol 6-sulfate + alpha-L-iduronic acid (active site structure, active site residues, overview); Homo sapiens [Rempel 2005]

Natural substrates and products:
- cleaves alpha-L-iduronic acid from the nonreducing ends of dermatan sulfate, heparin, and heparan sulfate, deficiency in alpha-L-iduronidase causes mucopolysaccharidosis type I; Homo sapiens [Nieman 2003]
- enzyme deficiency causes mucopolysaccharidosis type I, MPSI; Homo sapiens [Kloska 2005]
- enzyme deficiency causes the lysosomal storage disorder mucopolysaccharidosis type I, MPSI; Homo sapiens [Laradi 2005, Rempel 2005]
- involved in the degradation of dermatan sulfate and heparan sulfate; Homo sapiens [Ruth 2000]
- involved in the degradation of dermatan sulfate and heparan sulfate, deficiency in alpha-L-iduronidase causes mucopolysaccharidosis type I; Homo sapiens [Mandelli 2002a, Hein 2003, Mandelli 2002b, Brooks 2001]
- the enzyme cleaves terminal alpha-iduronic acid residues from glycosaminoglycan, heparan sulfate and dermatan sulfate; Homo sapiens [Maita 2012]
- the enzyme hydrolyses the glycosidic bond between the terminal L-iduronic acid and the second sugar of N-acetylgalactosamine-4-sulfate/N-sulfo-D-glucosamine-6-sulfate, which are the major components of dermatan/heparan sulfate; Homo sapiens [Maita 2013]
- the enzyme hydrolyzes terminal iduronic acid residues on glycosaminoglycans; Homo sapiens [Jung 2013]
- the enzyme is involved in mucopolysaccharidosis type I; Homo sapiens [Yogalingam 2004]
- the enzyme is involved in the sequential degradation of heparan sufate and dermatan sulfate, enzyme deficiency results in the accumulation and urinary secretion of partially degraded glycosaminoglycans and causes the lysosomal storage disorder mucopolysaccharidosis type I, MPSI; Homo sapiens [Hein 2004]
- 2,5-anhydro-3-O-alpha-L-idopyranuronosyl-D-mannitol + H2O -> ?; Homo sapiens [Clements 1985b]
- 2,5-anhydro-4-O-alpha-L-idopyranuronosyl-D-mannitol 6-sulfate + H2O -> ?; Homo sapiens [Clements 1985b]
- 4-methylumbelliferyl alpha-L-iduronide + H2O -> 4-methylumbelliferone + alpha-L-iduronic acid; Homo sapiens [Cheng 2018]
- alpha-L-iduronosyl-(1->3)-2,5-anhydro-D-talitol 4-sulfate + H2O -> ?; Homo sapiens [Clements 1989, Clements 1985b]
- anhydromannitol iduronide + H2O -> ?; Homo sapiens [Rome 1978]
- dermatan sulfate + H2O -> ? + alpha-iduronic acid; Homo sapiens [Maita 2012]
- glycosaminoglycan + H2O -> ? + alpha-iduronic acid; Homo sapiens [Maita 2012]
- heparan sulfate + H2O -> ? + alpha-L-iduronic acid; Homo sapiens [Maita 2012]

Substrates and products:
- substrate specificity of recombinant enzyme with and without a C-terminal ER-retention signal from seeds of Brassica napus and Nicotiana tabacum, overview; Homo sapiens [Galpin 2010]
- 2,5-anhydro-4-O-alpha-L-idopyranuronosyl-D-mannitol 6-sulfate + H2O -> ?; Homo sapiens [Freeman 1992]
- 4-methylcoumarin-7-yl-alpha-L-iduronic acid + H2O -> 4-methylcoumarin + alpha-L-iduronic acid (design and development of an improved and less expensive synthesis method for the fluorogenic substrate, overview. The method is based on the double ketal fixation of the 1,2 and 3,5-hydroxy groups of D-glucose to form a cis-anti-cis-fused tricyclic D-glucofuranosyl derivative, which could undergo elimination to form a 5-exo-double bond followed by electrophilic addition, a Mitsunobu-type glycosylation reaction is used for the coupling of the hemiacetal with the acceptor); Homo sapiens [Lu 2012]
- 4-methylumbelliferyl alpha-L-iduronide + H2O -> 4-methylumbelliferone + alpha-L-iduronic acid; Homo sapiens [Artola 2018, Breier 2017, Cardon 2019]
- 4-methylumbelliferyl-alpha-L-iduronide + H2O -> 4-methylumbelliferol + alpha-L-iduronic acid; Homo sapiens, Mus musculus, Mus musculus C57BL/6 [Jung 2013, Oussoren 2013, Ou 2014, Maita 2013]
- 4-methylumbelliferyl-alpha-L-iduronide + H2O -> 4-methylumbelliferone + alpha-L-iduronic acid; Homo sapiens, Mus musculus [Mandelli 2002a, Nieman 2003, Hein 2003, Mandelli 2002b, Brooks 2001, Yogalingam 2004, Prince 2004, Belichenko 2005, Pabba 2006, Di Domenico 2006, Wang 2008, Chen 2006, Downing 2006, Tsukimura 2008, Sun 2011]
- 4-methylumbelliferyl-alpha-L-iduronide + H2O -> ?; Sus scrofa, Homo sapiens, Rattus norvegicus, Bos taurus [Ohshita 1989, Clements 1985b, Kosaka 1980]
- 4-methylumbelliferyl-alpha-L-iduronide + methanol -> ? (methanolysis); Homo sapiens [Nieman 2003]
- 4-methylumbelliferyl-alpha-L-iduronoside + H2O -> 4-methylumbelliferone + alpha-L-iduronic acid; Homo sapiens [Galpin 2010]
- 4-nitrophenyl-alpha-L-idopyranosiduronate + H2O -> 4-nitrophenol + alpha-L-iduronic acid; Homo sapiens [Nieman 2003]
- 4-nitrophenyl-alpha-L-iduronide + H2O -> 4-nitrophenol + alpha-L-iduronic acid; Homo sapiens [Kloska 2005]
- 5-fluoro-alpha-L-idopyranosyluronic acid fluoride + H2O -> fluoride + ?; Homo sapiens [Nieman 2003]
- alpha-L-iduronosyl(1-4)anhydromannitol-6-sulfate + H2O -> ?; Homo sapiens [Yogalingam 2004]
- alpha-L-iduronysyl-(alpha-1,4)2,5-anhydro-D-mannitol-6-sulfate + H2O -> 2,5-anhydro-D-mannitol 6-sulfate + alpha-L-iduronic acid; Homo sapiens [Hein 2003]
- IdoA-GlcNAc6S-IdoA2S-anM6S + H2O -> ? (O-(alpha-L-iduronic acid)-(1,4)-D-O-(alpha-N-acetylglucosamine 6-sulphate)-L-O-(alpha-iduronic acid 2-sulphate)-O-D-2,5-anhydro-D-mannitol 6-sulphate); Homo sapiens [Freeman 1992]
- IdoA-GlcNH6S-IdoA2S-anM6S + H2O -> ?; Homo sapiens [Freeman 1992]
- IdoA-GlcNS6S-IdoA2S-anM6S + H2O -> ?; Homo sapiens [Freeman 1992]
- phenyl alpha-L-iduronide + H2O -> ?; Rattus norvegicus, Homo sapiens [Weissmann 1972, Hall 1993, Shapiro 1976, Rome 1978, Rome 1982]

Activators (+):
- intracellular IDUA activity increases dose-dependently in both MC3T3-E1 and F665 cells. When laronidase is added to the medium at a low concentration (0.10 mg/ml) there is no difference in the uptake between them. Increase in the enzyme activity is always lower in MC3T3-E1 cells than in F665 ones when laronidase is added to the medium at the concentration of 1.0m g/ml or more, thus uptake of laronidase is lower in MC3T3-E1 cells than in F665 cells; Homo sapiens [Tsukimura 2008]
- the synthesis of the CnABI3 (ABscisic acid Insensitive3) protein is able to transactivate the IDUA gene expression driven by the arcelin promoter, particularly in the presence of 0.15-0.2 mM (S)-(+)-abscisic acid; Homo sapiens [Kermode 2007]
- 2-mercaptoethanol; Homo sapiens [Rome 1978, Rome 1982]
- dithiothreitol; Homo sapiens [Rome 1978, Rome 1982]
- glutathione; Homo sapiens [Rome 1978, Rome 1982]

Inhibitors (-):
- deglycosylation of the enzyme with endoglycosidase H, but not peptide-N-glycosidase F, reduces the enzyme's activity; Homo sapiens [Maita 2013]
- not inhibited by 6-sodium 5-amino-5-deoxy-D-glucarate-1,5-lactam, 6-sodium 5-amino-5-deoxy-D-galactarate-1,5-lactam, 6-sodium 5-amino-5-deoxy-L-altrarate-1,5-lactam, and 4-amino-4,5-dideoxy-L-arabinaro-1,4-lactam; Homo sapiens [Pabba 2006]
- uptake of laronidase by F17 and F592 cells is strongly inhibited in the presence of 5.0 mmol/l mannose 6-phosphate in the culture medium. Uptake of the enzyme by MC3T3-E1 cells is strongly inhibited by the addition of 5.0 mmol/l M6P to the culture medium, but moderately inhibited by the addition of 5.0 mmol/l Man, as in the case of F665 cells; Homo sapiens [Tsukimura 2008]
- (1R,2R,3R,4S,5S,6R)-3,4,5-trihydroxy-7-[8-[4-([[6-([5-[(3aS,4S,6aR)-2-oxohexahydro-1H-thieno[3,4-d]imidazol-4-yl]pentanoyl]amino)hexanoyl]amino]methyl)-1H-1,2,3-triazol-1-yl]octyl]-7-azabicyclo[4.1.0]heptane-2-carboxylic acid; Homo sapiens [Cheng 2018]
- (1R,2R,3R,4S,5S,6R)-7-(8-azidooctyl)-3,4,5-trihydroxy-7-azabicyclo[4.1.0]heptane-2-carboxylic acid (irreversible inhibitor); Homo sapiens [Cheng 2018]
- (1R,2S,3S,4R,5S,6R)-7-(8-azidooctyl)-5-(hydroxymethyl)-7-azabicyclo[4.1.0]heptane-2,3,4-triol; Homo sapiens [Cheng 2018]
- (2R,3R,4R,5S)-2-carboxy-3,4,5-trihydroxypiperidine (reversible inhibitor); Homo sapiens [Artola 2018]
- (5R,6R,7S,8S)-5,6,7,8-tetrahydro-6,7,8-trihydroxytetrazolo[1,2-a]pyridine-5-carboxylate; Homo sapiens [Pabba 2006]
- (5R,6S,7S,8S)-5,6,7,8-tetrahydro-6,7,8-trihydroxytetrazolo[1,2-a]pyridine-5-carboxylate; Homo sapiens [Pabba 2006]
- (5S,6R,7S,8S)-5,6,7,8-tetrahydro-6,7,8-trihydroxytetrazolo[1,2-a]pyridine-5-carboxylate; Homo sapiens [Pabba 2006]
- 2(S)-carboxy-3(R),4(R),5(S)-trihydroxypiperidine; Homo sapiens [di Bello 1984]
- 2,5-anhydro-D-mannitol; Homo sapiens [Clements 1985b]
- 2,5-anhydro-D-mannitol 6-sulfate; Homo sapiens [Clements 1985b]
- 2-[(1E,3E,5E)-5-[1-(6-[[(1-[8-[(1R,2R,3R,4S,5S,6R)-2-carboxy-3,4,5-trihydroxy-7-azabicyclo[4.1.0]heptan-7-yl]octyl]-1H-1,2,3-triazol-4-yl)methyl]amino]-6-oxohexyl)-3,3-dimethyl-1,3-dihydro-2H-indol-2-ylidene]penta-1,3-dien-1-yl]-1,3,3-trimethyl-3H-indol-1-ium (irreversible inhibitor); Homo sapiens [Cheng 2018]
- 2-fluoro-alpha-L-idopyranosyluronic acid fluoride (reversible, competitive with 4-nitrophenyl-alpha-L-idopyranosiduronate, activity drops down immediately after inhibitor is added); Homo sapiens [Nieman 2003]
- 5-fluoro-alpha-L-idopyranosyl uronic acid fluoride (reversible inhibitor); Homo sapiens [Artola 2018]
- 5-fluoro-alpha-L-idopyranosyluronic acid fluoride (reversible, competitive with 4-methylumbelliferyl-alpha-L-iduronide, activity drops down immediately after inhibitor is added); Homo sapiens [Nieman 2003]
- 6-sodium-5-amino-5-deoxy-L-idarate-1,5-lactam; Homo sapiens [Pabba 2006]
- [(2S,3R,4R)-3,4-dihydroxy-5-oxotetrahydrofuran-2-yl](hydroxy)acetic acid (competitive inhibitor); Homo sapiens [Pabba 2006]
- alpha-L-idosyl-(alpha-1,4)2,5-anhydro-D-mannitol 6-sulfate; Homo sapiens [Clements 1985a]
- Cu2+; Homo sapiens, Sus scrofa [Rome 1978, Ohshita 1989, Unger 1994]
- CuCl2; Homo sapiens [Clements 1985b]
- CuCl2 (strong noncompetitive inhibitor for enzyme from healthy individuals and mucopolysaccharidosis type I patients); Homo sapiens [Mandelli 2002b]
- D-saccharolactone; Rattus norvegicus [Weissmann 1972]
- EDTA (competitive, equal inhibition of enzyme from healthy individuals and mucopolysaccharidosis type I patients); Homo sapiens [Mandelli 2002b]
- Fe3+; Homo sapiens [Rome 1978]
- Na2SO4; Homo sapiens [Clements 1985b, Freeman 1992]
- NaCl; Homo sapiens [Clements 1985b]
- NaCl (healthy individuals and 40% of heterocygotic mucopolysaccharidosis type I patients, activating for 60% of heterocygotic mucopolysaccharidosis type I patients); Homo sapiens [Mandelli 2002b]
- p-chloromercuribenzoate; Homo sapiens [Rome 1978, Rome 1982]
- SO42-; Sus scrofa [Ohshita 1989]

Ki:
- 0.0012 mM for 5-fluoro-alpha-L-idopyranosyluronic acid fluoride (pH 4.5, 37°C); Homo sapiens [Nieman 2003]
- 0.0046 mM for 2-fluoro-alpha-L-idopyranosyluronic acid fluoride (pH 4.5, 37°C); Homo sapiens [Nieman 2003]
- 0.094 mM for 6-sodium-5-amino-5-deoxy-L-idarate-1,5-lactam (at pH 4.5 and 37°C); Homo sapiens [Pabba 2006]
- 1.3 mM for (5S,6R,7S,8S)-5,6,7,8-tetrahydro-6,7,8-trihydroxytetrazolo[1,2-a]pyridine-5-carboxylate (at pH 4.5 and 37°C); Homo sapiens [Pabba 2006]
- 1831 mM for NaCl (pH 2.8, 37°C, enzyme from healthy individuals); Homo sapiens [Mandelli 2002b]
- 5 mM for (5R,6R,7S,8S)-5,6,7,8-tetrahydro-6,7,8-trihydroxytetrazolo[1,2-a]pyridine-5-carboxylate (Ki above 5 mM, at pH 4.5 and 37°C); Homo sapiens [Pabba 2006]
- 5 mM for (5R,6S,7S,8S)-5,6,7,8-tetrahydro-6,7,8-trihydroxytetrazolo[1,2-a]pyridine-5-carboxylate (Ki above 5 mM, at pH 4.5 and 37°C); Homo sapiens [Pabba 2006]

References:
[Matalon 1971] Matalon, R.; Cifonelli, J.A.; Dorfmann, A. L-Iduronidase in cultured human fibroblasts and liver (1971), Biochem. Biophys. Res. Commun., 42, 340-345.
[Weissmann 1972] Weissmann, B.; Santiago, R. alpha-L-Iduronidase in lysosomal extracts (1972), Biochem. Biophys. Res. Commun., 46, 1430-1433.
[Hall 1993] Hall, C.W.; Neufeld, E.F. alpha-L-iduronidase activity in cultured skin fibroblasts and amniotic fluid cells (1993), Arch. Biochem. Biophys., 158, 817-821.
[Shapiro 1976] Shapiro, L.J.; Hall, C.W.; Leder, I.G.; Neufeld, E.F. The relationship of alpha-L-iduronidase and hurler corrective faktor (1976), Arch. Biochem. Biophys., 172, 156-161.
[Rome 1978] Rome, L.H.; Garvin, A.J.; Neufeld, E.F. Human kidney alpha-L-iduronidase: purification and characterization (1978), Arch. Biochem. Biophys., 189, 344-353.
[Clements 1989] Clements, P.R.; Brooks, D.A.; McCourt, P.A.G.; Hopwood, J.J. Immunopurification and characterization of human alpha-L-iduronidase with the use of monoclonal antibodies (1989), Biochem. J., 259, 199-208.
[Ohshita 1989] Ohshita, T.; Sakuda, H.; Nakasone, S.; Iwamasa, T. Purification, characterization and localization of pig liver alpha-L-iduronidase (1989), Eur. J. Biochem., 179, 201-207.
[di Bello 1984] di Bello, I.C.; Dorling, P.; Fellows, L.; Winchester, B. Specifc inhibition of human beta-D-glucuronidase and alpha-L-iduronidase by a trihydroxy pipecolic acid of plant origin (1984), FEBS Lett., 176, 61-64.
[Myerowitz R.; Neufeld 1981] Myerowitz R.; Neufeld, E.F. Maturation of alpha-L-iduronidase in cultured human fibroblasts (1981), J. Biol. Chem., 256, 3044-3048.
[Clements 1985a] Clements, P.R.; Brooks, D.A.; Saccone, G.T.P; Hopwood, J.J. Human alpha-L-iduronidase. 1. purification, monoclonal antibody production, native and subunit molecular mass (1985), Eur. J. Biochem., 152, 21-28.
[Clements 1985b] Clements, P.R.; Muller, V.; Hopwood, J.J. Human alpha-L-iduronidase. 2. catalytic properties (1985), Eur. J. Biochem., 152, 29-34.
[Schuchmann 1984a] Schuchmann, E.H.; Astrin, K.H.; Aula, P.; Desnick, R.J. Regional assignment of the structural gene for human alpha-L-iduronidase (1984), Proc. Natl. Acad. Sci. USA, 81, 1169-1173.
[Schuchmann 1984b] Schuchmann, E.H.; Guzmann, N.A.; Desnick, R.J. Human alpha-L-iduronidase. I. Purification and properties of the high uptake (higher molecular weight) and the low uptake (processed) forms (1984), J. Biol. Chem., 259, 3132-3140.
[Rome 1982] Rome, L.H. alpha-L-Iduronidase from human kidney (1982), Methods Enzymol., 83, 578-583.
[Kosaka 1980] Kosaka, H.; Isemura, M.; Ono, T.; Nishimura, Y.; Kato, K. Studies on the alpha-L-iduronidase activity of beta-glucuronidase preparations from bovine liver, rat liver, and rat preputial gland (1980), J. Biochem., 88, 69-75.
[Freeman 1992] Freeman, C.; Hopwood, J.J. Human alpha-L-iduronidase. Catalytic properties and an integrated role in the lysosomal degradation of heparan sulphate (1992), Biochem. J., 282, 899-908.
[Stoltzfus 1992] Stoltzfus, L.J.; Sosa-Pineda, B.; Moskowitz, S.M.; Menon, K.P.; Dlott, B.; Hooper, L.; Teplow, D.B.; Shull, R.M.; Neufeld, E.F. Cloning and characterization of cDNA encoding canine alpha-L-iduronidase (1992), J. Biol. Chem., 267, 6570-6575.
[Unger 1994] Unger, E.G.; Durrant, J.; Anson, D.S.; Hopwood, J.J. Recombinant alpha-L-iduronidase: characterization of the purified enzyme and correction of mucopolysaccharidosis type I fibroblasts (1994), Biochem. J., 304, 43-49.
[Brooks 1992] Brooks, D.A.; Harper, G.S.; Gibson, G.J.; Ashton, L.J.; Taylor, J.A.; McCourt, P.A.D.; Freeman, C.; Clements, P.R.; Hoffmann, J.W.; Hopwood, J.J. Hurler Syndrome: a patient with abnormally high levels of alpha-L-iduronidase (1992), Biochem. Med. Metab. Biol., 47, 211-220.
[Kakkis 1994] Kakkis, E.D.; Matynia, A.; Jonas, A.J.; Neufeld, E.F. Overexpression of the human lysosomal enzyme alpha-L-iduronidase in chinese hamster ovary cells (1994), Protein Expr. Purif., 5, 225-232.
[Stewart 1997] Stewart, K.; Brown, O.A.; Morelli, A.E.; Fairbairn, L.J.; Lashford, L.S.; Cooper, A.; Hatton, C.E.; Dexter, T.M.; Castro, M.G.; Lowenstein, P.R. Uptake of alpha-(L)-iduronidase produced by retrovirally transduced fibroblasts into neuronal and glial cells in vitro (1997), Gene Ther., 4, 63-75.
[Clarke 1994] Clarke, L.A.; Nasir, J.; Zhang, H.; McDonald, H.; Applegarth, D.A.; Hayden, M.R.; Toone, J. Murine alpha-L-iduronidase: cDNA isolation and expression (1994), Genomics, 24, 311-316.
[Sakuda 1990] Sakuda, H.; Kusaba, A.; Ohshita, T.; Iwamasw, T. Tissue and cellular distribution of alpha-L-iduronidase in the pig (1990), J. Histochem. Cytochem., 38, 785-792.
[Ruth 2000] Ruth, L.; Eisenberg, D.; Neufeld, E.F. alpha-L-Iduronidase forms semi-crystalline spherulites with amyloid-like properties (2000), Acta Crystallogr. Sect. D, 56, 524-528.
[Mandelli 2002a] Mandelli, J.; Wajner, A.; Pires, R.F.; Giugliani, R.; Coelho, J.C. Detection of mucopolysaccharidosis type I heterozygotes based on the biochemical characteristics of leukocyte alpha-L-iduronidase (2002), Arch. Med. Res., 33, 20-24.
[Nieman 2003] Nieman, C.E.; Wong, A.W.; He, S.; Clarke, L.; Hopwood, J.J.; Withers, S.G. Family 39 alpha-L-iduronidases and beta-D-xylosidases react through similar glycosyl-enzyme intermediates: Identification of the human iduronidase nucleophile (2003), Biochemistry, 42, 8054-8065.
[Hein 2003] Hein, L.K.; Hopwood, J.J.; Clements, P.R.; Brooks, D.A. The alpha-L-iduronidase mutations R89Q and R89W result in an attenuated mucopolysaccharidosis type I clinical presentation (2003), Biochim. Biophys. Acta, 1639, 95-103.
[Mandelli 2002b] Mandelli, J.; Wajner, A.; Pires, R.; Giugliani, R.; Coelho, J.C. Effect of CuCl2, NaCl and EDTA on the enzyme alpha-L-iduronidase in the plasma of normal individuals and heterozygotes for MPS I (2002), Clin. Chim. Acta, 318, 83-89.
[Brooks 2001] Brooks, D.A.; Fabrega, S.; Hein, L.K.; Parkinson, E.J.; Durand, P.; Yogalingam, G.; Matte, U.; Giugliani, R.; Dasvarma, A.; Eslahpazire, J.; Henrissat, B.; Mornon, J.P.; Hopwood, J.J.; Lehn, P. Glycosidase active site mutations in human alpha-L-iduronidase (2001), Glycobiology, 11, 741-750.
[Kloska 2005] Kloska, A.; Bohdanowicz, J.; Konopa, G.; Tylki-Szym?ska, A.; Jakobkiewicz-Banecka, J.; Czartoryska, B.; Liberek, A.; Wegrzyn, A.; Wegrzyn, G. Changes in hair morphology of mucopolysaccharidosis I patients treated with recombinant human alpha-L-iduronidase (laronidase, Aldurazyme) (2005), Am. J. Med. Genet. A, 139, 199-203.
[Yogalingam 2004] Yogalingam, G.; Guo, X.H.; Muller, V.J.; Brooks, D.A.; Clements, P.R.; Kakkis, E.D.; Hopwood, J.J. Identification and molecular characterization of alpha-L-iduronidase mutations present in mucopolysaccharidosis type I patients undergoing enzyme replacement therapy (2004), Hum. Mutat., 24, 199-207.
[Prince 2004] Prince, W.S.; McCormick, L.M.; Wendt, D.J.; Fitzpatrick, P.A.; Schwartz, K.L.; Aguilera, A.I.; Koppaka, V.; Christianson, T.M.; Vellard, M.C.; Pavloff, N.; Lemontt, J.F.; Qin, M.; Starr, C.M.; Bu, G.; Zankel, T.C. Lipoprotein receptor binding, cellular uptake, and lysosomal delivery of fusions between the receptor-associated protein (RAP) and alpha-L-iduronidase or acid alpha-glucosidase (2004), J. Biol. Chem., 279, 35037-35046.
[Laradi 2005] Laradi, S.; Tukel, T.; Erazo, M.; Shabbeer, J.; Chkioua, L.; Khedhiri, S.; Ferchichi, S.; Chaabouni, M.; Miled, A.; Desnick, R.J. Mucopolysaccharidosis I: alpha-L-iduronidase mutations in three tunisian families (2005), J. Inherit. Metab. Dis., 28, 1019-1026.
[Hein 2004] Hein, L.K.; Bawden, M.; Muller, V.J.; Sillence, D.; Hopwood, J.J.; Brooks, D.A. alpha-L-Iduronidase premature stop codons and potential read-through in mucopolysaccharidosis type I patients (2004), J. Mol. Biol., 338, 453-462.
[Rempel 2005] Rempel, B.P.; Clarke, L.A.; Withers, S.G. A homology model for human alpha-L-iduronidase: insights into human disease (2005), Mol. Genet. Metab., 85, 28-37.
[Belichenko 2005] Belichenko, P.V.; Dickson, P.I.; Passage, M.; Jungles, S.; Mobley, W.C.; Kakkis, E.D. Penetration, diffusion, and uptake of recombinant human alpha-L-iduronidase after intraventricular injection into the rat brain (2005), Mol. Genet. Metab., 86, 141-149.
[Pabba 2006] Pabba, J.; Rempel, B.P.; Withers, S.G.; Vasella, A. Synthesis of glycaro-1,5-lactams and tetrahydrotetrazolopyridine-5-carboxylates: inhibitors of beta-D-glucuronidase and alpha-L-iduronidase (2006), Helv. Chim. Acta, 89, 635-666.
[Di Domenico 2006] Di Domenico, C.; Di Napoli, D.; Gonzalez Y. Reyero, E.; Lombardo, A.; Naldini, L.; Di Natale, P. Limited transgene immune response and long-term expression of human alpha-L-iduronidase in young adult mice with mucopolysaccharidosis type I by liver-directed gene therapy (2006), Hum. Gene Ther., 17, 1112-1121.
[Wang 2008] Wang, D.; Worsham, D.N.; Pan, D. Co-expression of MGMT(P140K) and alpha-L-iduronidase in primary hepatocytes from mucopolysaccharidosis type I mice enables efficient selection with metabolic correction (2008), J. Gene Med., 10, 249-259.
[Chen 2006] Chen, F.; Vitry, S.; Hocquemiller, M.; Desmaris, N.; Ausseil, J.; Heard, J.M. Alpha-L-iduronidase transport in neurites (2006), Mol. Genet. Metab., 87, 349-358.
[Chung 2007] Chung, S.; Ma, X.; Liu, Y.; Lee, D.; Tittiger, M.; Ponder, K.P. Effect of neonatal administration of a retroviral vector expressing alpha-L-iduronidase upon lysosomal storage in brain and other organs in mucopolysaccharidosis I mice (2007), Mol. Genet. Metab., 90, 181-192.
[Wraith 2007] Wraith, J.E.; Beck, M.; Lane, R.; van der Ploeg, A.; Shapiro, E.; Xue, Y.; Kakkis, E.D.; Guffon, N. Enzyme replacement therapy in patients who have mucopolysaccharidosis I and are younger than 5 years: results of a multinational study of recombinant human alpha-L-iduronidase (laronidase) (2007), Pediatrics, 120, e37-e46.
[Downing 2006] Downing, W.L.; Galpin, J.D.; Clemens, S.; Lauzon, S.M.; Samuels, A.L.; Pidkowich, M.S.; Clarke, L.A.; Kermode, A.R. Synthesis of enzymatically active human alpha-L-iduronidase in Arabidopsis cgl (complex glycan-deficient) seeds (2006), Plant Biotechnol. J., 4, 169-181.
[Kermode 2007] Kermode, A.R.; Zeng, Y.; Hu, X.; Lauson, S.; Abrams, S.R.; He, X. Ectopic expression of a conifer Abscisic Acid Insensitive3 transcription factor induces high-level synthesis of recombinant human alpha-L-iduronidase in transgenic tobacco leaves (2007), Plant Mol. Biol., 63, 763-776.
[Tsukimura 2008] Tsukimura, T.; Tajima, Y.; Kawashima, I.; Fukushige, T.; Kanzaki, T.; Kanekura, T.; Ikekita, M.; Sugawara, K.; Suzuki, T.; Togawa, T.; Sakuraba, H. Uptake of a recombinant human alpha-L-iduronidase (laronidase) by cultured fibroblasts and osteoblasts (2008), Biol. Pharm. Bull., 31, 1691-1695.
[Pastores 2008] Pastores, G.M. Laronidase (Aldurazyme): enzyme replacement therapy for mucopolysaccharidosis type I (2008), Expert. Opin. Biol. Ther., 8, 1003-1009.
[Sugawara 2008] Sugawara, K.; Saito, S.; Ohno, K.; Okuyama, T.; Sakuraba, H. Structural study on mutant alpha-L-iduronidases: insight into mucopolysaccharidosis type I (2008), J. Hum. Genet., 53, 467-474.
[Wynn 2009] Wynn, R.F.; Mercer, J.; Page, J.; Carr, T.F.; Jones, S.; Wraith, J.E. Use of enzyme replacement therapy (Laronidase) before hematopoietic stem cell transplantation for mucopolysaccharidosis I: experience in 18 patients (2009), J. Pediatr., 154, 135-139.
[Giugliani 2009] Giugliani, R.; Rojas, V.M.; Martins, A.M.; Valadares, E.R.; Clarke, J.T.; Goes, J.E.; Kakkis, E.D.; Worden, M.A.; Sidman, M.; Cox, G.F. A dose-optimization trial of laronidase (Aldurazyme) in patients with mucopolysaccharidosis I (2009), Mol. Genet. Metab., 96, 13-19.
[Clarke 2009] Clarke, L.A.; Wraith, J.E.; Beck, M.; Kolodny, E.H.; Pastores, G.M.; Muenzer, J.; Rapoport, D.M.; Berger, K.I.; Sidman, M.; Kakkis, E.D.; Cox, G.F. Long-term efficacy and safety of laronidase in the treatment of mucopolysaccharidosis I (2009), Pediatrics, 123, 229-240.
[Kasper 2010] Kasper, D.C.; Iqbal, F.; Dvorakova, L.; Zeman, J.; Magner, M.; Bodamer, O.; Pollak, A.; Herkner, K.R.; Item, C.B. Rapid and accurate denaturating high performance liquid chromatography protocol for the detection of alpha-L-iduronidase mutations causing mucopolysaccharidosis type I (2010), Clin. Chim. Acta, 411, 345-350.
[Boado 2009] Boado, R.J.; Hui, E.K.; Lu, J.Z.; Pardridge, W.M. AGT-181: expression in CHO cells and pharmacokinetics, safety, and plasma iduronidase enzyme activity in Rhesus monkeys (2009), J. Biotechnol., 144, 135-141.
[Tylki-Szymanska 2010a] Tylki-Szymanska, A.; Marucha, J.; Jurecka, A.; Syczewska, M.; Czartoryska, B. Efficacy of recombinant human alpha-L-iduronidase (laronidase) on restricted range of motion of upper extremities in mucopolysaccharidosis type I patients (2010), J. Inherit. Metab. Dis., 33, 151-157.
[Valayannopoulos 2010] Valayannopoulos, V.; Boddaert, N.; Barbier, V.; Le Merrer, M.; Caillaud, C.; de Lonlay, P. Cognitive and neuroradiological improvement in three patients with attenuated MPS I treated by laronidase (2010), Mol. Genet. Metab., 100, 20-23.
[Tylki-Szymanska 2010b] Tylki-Szymanska, A.; Rozdzynska, A.; Jurecka, A.; Marucha, J.; Czartoryska, B. Anthropometric data of 14 patients with mucopolysaccharidosis I: retrospective analysis and efficacy of recombinant human alpha-L-iduronidase (laronidase) (2010), Mol. Genet. Metab., 99, 10-17.
[Fu 2009] Fu, L.; Miao, Y.; Lo, S.; Seto, T.; Sun, S.; Xu, Z.; Clemens, S.; Clarke, L.; Kermode, A.; Jiang, L. Production and characterization of soluble human lysosomal enzyme ?-iduronidase with high activity from culture media of transgenic tobacco BY-2 cells (2009), Plant Sci., 177, 668-675.
[Galpin 2010] Galpin, J.; Clemens, S.; Kermode, A. The carboxy-terminal ER-retention motif, SEKDEL, influences the N-linked glycosylation of recombinant human ?-l-iduronidase but has little effect on enzyme activity in seeds of Brassica napus and Nicotiana tabacum (2010), Plant Sci., 178, 440-447.
[Sun 2011] Sun, L.; Li, C.; Song, X.; Zheng, N.; Zhang, H.; Dong, G. Three novel alpha-L-iduronidase mutations in 10 unrelated Chinese mucopolysaccharidosis type I families (2011), Genet. Mol. Biol., 34, 195-200.
[Vite 2011] Vite, C.H.; Wang, P.; Patel, R.T.; Walton, R.M.; Walkley, S.U.; Sellers, R.S.; Ellinwood, N.M.; Cheng, A.S.; White, J.T.; O’Neill, C.A.; Haskins, M. Biodistribution and pharmacodynamics of recombinant human alpha-L-iduronidase (rhIDU) in mucopolysaccharidosis type I-affected cats following multiple intrathecal administrations (2011), Mol. Genet. Metab., 103, 268-274.
[Maita 2012] Maita, N.; Taniguchi, H.; Sakuraba, H. Crystallization, X-ray diffraction analysis and SIRAS phasing of human alpha-L-iduronidase (2012), Acta Crystallogr. Sect. F, 68, 1363-1366.
[Lu 2012] Lu, F.; Lico, L.; Hung, S. Synthesis of a fluorogenic substrate for alpha-L-iduronidase (2012), Arkivoc, 2013, 13-21.
[Baldo 2012] Baldo, G.; Quoos Mayer, F.; Burin, M.; Carrillo-Farga, J.; Matte, U.; Giugliani, R. Recombinant encapsulated cells overexpressing alpha-L-iduronidase correct enzyme deficiency in human mucopolysaccharidosis type I cells (2012), Cells Tissues Organs, 195, 323-329.
[Jung 2013] Jung, G.; Pabst, M.; Neumann, L.; Berger, A.; Lubec, G. Characterization of alpha-L-iduronidase (Aldurazyme) and its complexes (2013), J. Proteomics, 80, 26-33.
[Oussoren 2013] Oussoren, E.; Keulemans, J.; van Diggelen, O.P.; Oemardien, L.F.; Timmermans, R.G.; van der Ploeg, A.T.; Ruijter, G.J. Residual alpha-L-iduronidase activity in fibroblasts of mild to severe mucopolysaccharidosis type I patients (2013), Mol. Genet. Metab., 109, 377-381.
[Ou 2014] Ou, L.; Herzog, T.L.; Wilmot, C.M.; Whitley, C.B. Standardization of alpha-L-iduronidase enzyme assay with Michaelis-Menten kinetics (2014), Mol. Genet. Metab., 111, 113-115.
[Maita 2013] Maita, N.; Tsukimura, T.; Taniguchi, T.; Saito, S.; Ohno, K.; Taniguchi, H.; Sakuraba, H. Human alpha-L-iduronidase uses its own N-glycan as a substrate-binding and catalytic module (2013), Proc. Natl. Acad. Sci. USA, 110, 14628-14633.
[Cheng 2018] Cheng, W.C.; Lin, C.K.; Li, H.Y.; Chang, Y.C.; Lu, S.J.; Chen, Y.S.; Chang, S.Y. A combinatorial approach towards the synthesis of non-hydrolysable triazole-iduronic acid hybrid inhibitors of human alpha-L-iduronidase discovery of enzyme stabilizers for the potential treatment of MPSI (2018), Chem. Commun. (Camb.), 54, 2647-2650 .
[Artola 2018] Artola, M.; Kuo, C.L.; McMahon, S.A.; Oehler, V.; Hansen, T.; van der Lienden, M.; He, X.; van den Elst, H.; Florea, B.I.; Kermode, A.R.; van der Marel, G.A.; Gloster, T.M.; Codee, J.D.C.; Overkleeft, H.S.; Aerts, J.M.F.G. New irreversible alpha-L-iduronidase inhibitors and activity-based probes (2018), Chemistry, 24, 19081-19088 .
[Breier 2017] Breier, A.C.; Ce, J.; Mezzalira, J.; Daitx, V.V.; Moraes, V.C.; Goldim, M.P.S.; Coelho, J.C. alpha-L-iduronidase and arylsulfatase B in dried blood spots on filter paper Biochemical parameters and time stability (2017), Clin. Biochem., 50, 431-435 .
[Cardon 2019] Cardon, F.; Pallisse, R.; Bardor, M.; Caron, A.; Vanier, J.; Ele Ekouna, J.P.; Lerouge, P.; Boitel-Conti, M.; Guillet, M. Brassica rapa hairy root based expression system leads to the production of highly homogenous and reproducible profiles of recombinant human alpha-L-iduronidase (2019), Plant Biotechnol. J., 17, 505-516 .
[Liu 2023] Liu, D.; Jiang, Z.; Deng, L.; Li, H.; Jiang, H. Identification of an alpha-L-iduronidase (IDUA) M1T mutation in a Chinese family with autosomal recessive mucopolysaccharidosis I (2023), Ann. N. Y. Acad. Sci., 1526, 114-125.
[Doherty 2023] Doherty, G.G.; Ler, G.J.M.; Wimmer, N.; Bernhardt, P.V.; Ashmus, R.A.; Vocadlo, D.J.; Armstrong, Z.; Davies, G.J.; Maccarana, M.; Li, J.P.; Kayal, Y.; Ferro, V. Synthesis of uronic acid 1-azasugars as putative inhibitors of alpha-iduronidase, beta-glucuronidase and heparanase (2023), ChemBioChem, 24, e202200619.